hexachlorobutadiene
Rattus norvegicus, Comparative Toxicogenomics Database, MeSH C001335

Hexachlorobutadiene results in increased expression of mRNA:
- Abcc3, Anxa7, Ccl2, Cryab, Ephx1, G6pd, Gclc, Gpnmb, Gsr, Gsta3, Gstm4, Hmox1, Il1b, Kng1, Mmp2, Nqo1, Stat3, Timp1, Txnrd1, UGT1A6 (PMID 21905055)
- Havcr1 (PMID 20305092)

Hexachlorobutadiene results in increased expression of protein:
- Alb, B2m, Clu, Cst3, Gstm1, Havcr1, Lcn2, Spp1, Timp1 (PMID 21259293)
- Glul (PMID 10463391)
- Kyat1 (PMID 9049049)

Hexachlorobutadiene results in decreased expression of mRNA:
- Col1a1, Cyp1a1, G6pd, Gclc, Gpnmb, Kng1, Lcn2, Timp1 (PMID 21905055)
- Rgn (PMID 18805471)

Hexachlorobutadiene affects the expression of mRNA:
- Anxa7, Col1a1, Cryab, Lcn2 (PMID 21905055)

Hexachlorobutadiene results in decreased activity of protein:
- Dld, Gsr (PMID 2360207)
- Gss (PMID 15669050)
- Kyat1 (PMID 15012908)

Interactions in context:
- hexachlorobutadiene inhibits the reaction [Tetrachlorodibenzodioxin results in increased activity of CYP1A1 protein] (PMID 18493746)
- hexachlorobutadiene affects the reaction [S-pentachlorobuta-1,3-dien-yl-cysteine results in decreased activity of DLD protein] (PMID 2360207)

Effects on cell and tissue processes:
- hexachlorobutadiene affects glutathione biosynthetic process, in Liver (PMID 15669050)
- hexachlorobutadiene results in increased glutathione biosynthetic process, in Kidney (PMID 15669050)
